A compound

Properties:
  Formula: C45H38O18
  Exact mass: 866.2058
  Mol weight: 866.77

Classification:
  Lipids > PK  Polyketides > PK12 Flavonoids > PK1203 Proanthocyanidins
  Phytochemical compounds > Flavonoids > Complex flavonoids > Proanthocyanidins

Name of this compound: Robinetinidol-(4alpha->8)-catechin-(6->4alpha)-robinetinidol
KEGG compound C10239

Cross-references:
  CAS: 85820-29-7
  PubChem: 12425
  ChEBI: 8877
  LIPIDMAPS: LMPK12030015
  KNApSAcK: C00002936
  J-GLOBAL: J2.772.068D
